# (R,S)-reticuline 7-O-methyltransferase
KEGG ortholog K13390
Symbol: PSOMT1
EC: 2.1.1.291

[Reactions catalysed]
- (S)-Reticuline + S-Adenosyl-L-methionine <=> Laudanine + S-Adenosyl-L-homocysteine (R08787)
- (R)-Reticuline + S-Adenosyl-L-methionine <=> Laudanine + S-Adenosyl-L-homocysteine (R08788)

[Pathways]
- Isoquinoline alkaloid biosynthesis (map00950)
- Biosynthesis of secondary metabolites (map01110)

[Functional classification]
- Enzymes > 2. Transferases > 2.1  Transferring one-carbon groups > 2.1.1  Methyltransferases > 2.1.1.291  (R,S)-reticuline 7-O-methyltransferase

[References]
- Ounaroon A et al. (R,S)-Reticuline 7-O-methyltransferase and (R,S)-norcoclaurine 6-O-methyltransferase of Papaver somniferum - cDNA cloning and characterization of methyl transfer enzymes of alkaloid biosynthesis in opium poppy. Plant J 36:808-19 (2003) doi:10.1046/j.1365-313X.2003.01928.x
